MNXR134611: ent-Copalyl-diphosphate diphosphate-lyase [ent-abieta-8(14),12-diene-forming]

Reaction: diphosphate (MNXM11) + abieta-8(14),12-diene (MNXM3205) = ent-copalyl diphosphate (MNXM720)
Mass and charge balanced.
Compounds:
- diphosphate (MNXM11; chebi:33019), HO7P2, charge -3, SMILES [H]OP(=O)([O-])OP(=O)([O-])[O-]
- abieta-8(14),12-diene (MNXM3205; chebi:29616), C20H32, charge 0, SMILES CC(C)C1=CC[C@H]2C(=C1)CC[C@H]1C(C)(C)CCC[C@]21C
- ent-copalyl diphosphate (MNXM720; chebi:58553), C20H33O7P2, charge -3, SMILES C=C1CC[C@@H]2C(C)(C)CCC[C@@]2(C)[C@@H]1CC/C(C)=C/COP(=O)([O-])OP(=O)([O-])[O-]
EC numbers: 4.2.3.-; 4.2.3.32 (levopimaradiene synthase)

The same reaction in each source database:
- ModelSEED rxn04176 (ent-Copalyl-diphosphate diphosphate-lyase [ent-abieta-8(14),12-diene-forming]; R06302): Copalyl diphosphate = PPi + H+ + Levopimaradiene
